Automatic matches of the figure's words to Homo sapiens gene names (unchecked): RUNX2, DLX5, MSX2, COL1A1, SPARC, IHH, TEC, BTK, BLNK, TRAF6, DAP, SYK

Caption: Bone remodeling: (a) in precursor cell stage, the macrophage-colony stimulating factor (M-CSF) binds to its receptor (c-Fms). It promotes survival and proliferation of osteoclast precursors, as well as RANK and c-Fos expression. (b) c-Fms pathway: M-CSF binds to c-Fms and promotes cell proliferation and survival. It also promotes RANK and c-Fos expression as well as NFATc1 autoamplification through AP1. (c) RANK pathway: the binding of RANKL to RANK promotes the recruitment of tumor necrosis factor receptor-associated factor 6 (TRAF6), which can activate the nuclear factor-κB (NF-κB) and mitogen-activated protein kinases (MAPKs), such as p38 and Jun N terminal kinase (JNK). TRAF6-activated NF-κB induces the expression of NFATc1, an important transcription factor for osteoclastogenesis. This NFATc1 expression is also stimulated by the nuclear factor of activated T cells cytoplasmic 2 (NFATc2). Finally, RANK also activates the tyrosine kinases Btk and Tec that are involved in the phosphorylation of phospholipase Cγ (PLC γ). NF-κB can also stimulate the c-Fos induction. (d) IgLRs pathway and calcium signaling: RANK activation leads to phosphorylation of DAP12 and FcRγ. These molecules are both associated with IgLRs and stimulate Syk. Activated Btk/Tec/BLNK/SLP76 complex and Syk will phosphorylate PLC-γ which will mediate the calcium release from intracellular stores. Calcium will activate calcineurin phosphatase which is involved in NFATC1 autoamplification. It also stimulates C-Fos through CaMKIV activation. (e) NFATc1 autoamplification: by these three pathways, AP-1, calcineurin and NFATc1 participate in NFATc1 autoamplification. Indeed, AP-1 and the continuous calcium signaling are essential for NFATc1 amplification. The NFATc1 promoter is epigenetically activated through histone acetylation and contains NFAT binding sites. Thus, NFATc1 specifically autoregulates its own promoter and is responsible for its robust induction. NFATc1 is negatively regulated by other transcription factors, such as IRF8, MafB, and Bcl6 that are, in turn, inhibited by Blimp1, a transcriptional target of NFATc1.
Paper: Medication-Related Osteonecrosis of the Jaw: New Insights into Molecular Mechanisms and Cellular Therapeutic Approaches. Thomas Lombard, et al. Stem Cells Int. 2016;2016:8768162. PMC5046039, F3
Pathway figure: Bone remodeling: (a) in precursor cell stage, the macrophage-colony stimulating factor (M-CSF) binds to its receptor (c-Fms)
